MNXR163182: reaction in the MetaNetX namespace

Reaction: 1,2-Diacyl-sn-glycerol dihexadecanoyl + UDP-alpha-D-glucose = Monoglucosyl-1,2 dipalmitoylglycerol + UDP
Not balanced or not checked.
Compounds:
- 1,2-Diacyl-sn-glycerol dihexadecanoyl (MNXM1092848; biggM:dgdi12hexdec)
- UDP-alpha-D-glucose (MNXM1364019; chebi:58885), C15H22N2O17P2, charge -2, SMILES O=C1C=CN([C@@H]2O[C@H](COP(=O)([O-])OP(=O)([O-])O[C@H]3O[C@H](CO)[C@@H](O)[C@H](O)[C@H]3O)[C@@H](O)[C@H]2O)C(=O)N1
- Monoglucosyl-1,2 dipalmitoylglycerol (MNXM1093383; biggM:mglucsyldpalmgl)
- UDP (MNXM1102128; chebi:58223), C9H11N2O12P2, charge -3, SMILES O=C1C=CN([C@@H]2O[C@H](COP(=O)([O-])OP(=O)([O-])[O-])[C@@H](O)[C@H]2O)C(=O)N1

The same reaction in each source database:
- BiGG UDGMS: UDP C9H11N2O12P2 + Monoglucosyl-1,2 dipalmitoylglycerol = UDPglucose + 1,2-Diacyl-sn-glycerol dihexadecanoyl
